DYNLRB2: pathway-derived functional interactions
Reactome functional interaction network. Organism: Homo sapiens.

DYNLRB2 is functionally linked, without direction, to [same complex, shared input] CLUAP1, IFT122, IFT140, IFT172, IFT20, IFT22, IFT25, IFT27, IFT43, IFT46, IFT52, IFT56, IFT57, IFT70B, IFT74, IFT80, IFT81, IFT88, KIF3A, KIF3B, KIF3C, KIFAP3, TRAF3IP1, TTC21B, WDR19, WDR35.
DYNLRB2 is functionally linked, without direction, to [same complex] DYNC2H1, DYNC2I1, DYNC2I2, DYNC2LI1.